MNXR96163: Beta-1,3-galactosyltransferase 4

Reaction: UDP + GT1c (homo sapiens) = UDP-alpha-D-galactose + GT2 (homo sapiens)
Not balanced or not checked.
Compounds:
- UDP (MNXM1102128; chebi:58223), C9H11N2O12P2, charge -3, SMILES O=C1C=CN([C@@H]2O[C@H](COP(=O)([O-])OP(=O)([O-])[O-])[C@@H](O)[C@H]2O)C(=O)N1
- GT1c (homo sapiens) (MNXM11730; biggM:gt1c_hs)
- UDP-alpha-D-galactose (MNXM1104754; chebi:66914), C15H22N2O17P2, charge -2, SMILES O=C1C=CN([C@@H]2O[C@H](COP(=O)([O-])OP(=O)([O-])O[C@H]3O[C@H](CO)[C@H](O)[C@H](O)[C@H]3O)[C@@H](O)[C@H]2O)C(=O)N1
- GT2 (homo sapiens) (MNXM11731; biggM:gt2_hs), C72H117N5O42*, charge -3, SMILES [*]C(=O)N[C@@H](CO[C@@H]1O[C@H](CO)[C@@H](O[C@@H]2O[C@H](CO)[C@H](O[C@@H]3O[C@H](CO)[C@H](O)[C@H](O)[C@H]3NC(C)=O)[C@H](O[C@]3(C(=O)[O-])C[C@H](O)[C@@H](NC(C)=O)C([C@H](O)[C@@H](CO)O[C@]4(C(=O)[O-])C[C@H](O)[C@@H](NC(C)=O)C([C@H](O)[C@@H](CO)O[C@]5(C(=O)[O-])C[C@H](O)[C@@H](NC(C)=O)C([C@H](O)[C@H](O)CO)O5)O4)O3)[C@H]2O)[C@H](O)[C@H]1O)[C@H](O)/C=C/CCCCCCCCCCCCC

The same reaction in each source database:
- BiGG B3GALT44g (Beta-1,3-galactosyltransferase 4): H+ + GT1c (homo sapiens) + UDP C9H11N2O12P2 = UDPgalactose + GT2 (homo sapiens)
